Ubiquinone biosynthesis in Saccharomyces cerevisiae (strain RM11-1a) (Baker's yeast)

Class: Cofactor biosynthesis

Member: Ubiquinone biosynthesis protein COQ4, mitochondrial, gene COQ4, UniProt B3LG81, EC 4.1.1.130
  4-hydroxy-3-methoxy-5-(all-trans-hexaprenyl)benzoate + H(+) = 2-methoxy-6-(all-trans-hexaprenyl)phenol + CO2 [RHEA:44768]
  Cofactors: Zn(2+)
  Location: Mitochondrion inner membrane; Peripheral membrane protein; Matrix side
  Function: Lyase that catalyzes the C1-decarboxylation of 4-hydroxy-3-methoxy-5-(all-trans-hexaprenyl)benzoic acid into 2-methoxy-6-(all-trans-hexaprenyl)phenol during ubiquinone biosynthesis.
  Evidence for the pathway: by sequence model
